Pathway figure: The ferrichrome pathways in E
Paper: The Ferrichrome Uptake Pathway in Pseudomonas aeruginosa Involves an Iron Release Mechanism with Acylation of the Siderophore and Recycling of the Modified Desferrichrome  . Mélissa Hannauer, et al. J Bacteriol. 2010 Mar;192(5):1212-1220. PMC2820845, F8

Caption: The ferrichrome pathways in E. coli and P. aeruginosa. In E. coli the transport involves two TonB outer membrane transporters, FhuA and FhuE, and an inner membrane ABC transporter, FhuBCD. Iron is released by a mechanism probably involving metal reduction and acetylation of the desferrichrome, followed by siderophore recycling in the extracellular medium. In P. aeruginosa, transport involves two TonB1 outer membrane transporters, FiuA and FoxA, and a permease, FiuB, for transport across the inner membrane. Iron is released from the siderophore by a mechanism similar to that in E. coli. FiuC is probably the N-acetyltransferase. FoxB seems also to be involved in ferrichrome transport; however, its function is so far unknown. In P. aeruginosa, both outer membrane transporters, FiuA and FoxA, are also involved in a signaling cascade regulating the expression of the genes involved in the ferrichrome pathway.
